Endogenous sources and consequences of ROS overproduction
NADPH Oxidases: Insights into Selected Functions and Mechanisms of Action in Cancer and Stem Cells. Magdalena Skonieczna, et al. Oxid Med Cell Longev. 2017;2017:9420539. PMC5463201, Figure 2

Endogenous sources and consequences of ROS overproduction. Overproduction of superoxide anion and H2O2 by NOX (NOX and Duox), cytochrome c oxidase, or xanthine oxidase (XO) and the subsequent increased level of hydroxyl radical (generated through the Fenton or Haber-Weiss reaction) are leading to lipids, proteins, and nucleic acid oxidation and, in consequence, to genomic instability, mutations, and carcinogenesis. Upon this conditions, cell survival or death is dependent on the activation of either ASK-1 or PI3K: high level of ROS tends to activate the ASK-1/JNK pathway leading to cell death, while lower or transient ROS production may result in the activation of PI3K kinase (accompanied by ASK-1/JNK inhibition) and NF-κB-mediated survival.

Automatic matches of the figure's words to Homo sapiens gene names (unchecked): NOX1, NOX3, NOX5, NOX4, DUOX1, DUOX2
